Template Predicted Metabolism Pathway (PW175941)

Organism: Homo sapiens
Category: Metabolic

Description
Template PIS1M1, Template PIS1M2, Template PIS1M3,Template PIS1M4, Template PIS2M1, Template PIS2M2, Template PIS2M3 are metabolites of Template predicted with biotransformer. Template M1, Template M2, Template M3, Template M4, Template M5, Template M6, Template M7, Template M8, Template M9, Template M10, Template M11, Template M12, Template M13, Template M14, Template M15, Template M16, Template M17, Template M18 are metabolites of Template predicted with biotransformer.

Proteins
Cytochrome P450 2B6 (CYP2B6, P20813); Cytochrome P450 2C19 (CYP2C19, P33261); Cytochrome P450 2C8 (CYP2C8, P10632); Cytochrome P450 3A4 (CYP3A4, P08684); Cytochrome P450 2D6 (CYP2D6, P10635); Cytochrome P450 2C9 (CYP2C9, P11712)

Compounds and other labels in the diagram
Liver; Pentazocine

References
PMID 35536252